MNXR115778: CISTRANON-RXN.c

Reaction: 3-nonenal + O2 = 4-Hydroperoxy-2-nonenal
Mass and charge balanced.
Compounds:
- 3-nonenal (MNXM114493; chebi:195709), C9H16O, charge 0, SMILES CCCCC/C=C/CC=O
- O2 (MNXM735438; chebi:15379), O2, charge 0, SMILES O=O
- 4-Hydroperoxy-2-nonenal (MNXM14753; chebi:171939), C9H16O3, charge 0, SMILES CCCCCC(/C=C/C=O)OO

The same reaction in each source database:
- MetaCyc CISTRANON-RXN: (3E)-3-nonenal + dioxygen => 4-hydroperoxyoctadeca-t-2-nonenal
- ModelSEED rxn19312 (CISTRANON-RXN.c): O2 + c-3-nonenal = 4-hydroperoxyoctadeca-t-2-nonenal
